Pentose phosphate pathway in Prochlorococcus marinus (strain NATL2A)

Class: Carbohydrate degradation

Sub-pathway: D-ribose 5-phosphate from D-ribulose 5-phosphate (non-oxidative stage)
Step 1 of 1: Ribose-5-phosphate isomerase A, gene rpiA (PMN2A_1020), UniProt Q46J18, EC 5.3.1.6
  aldehydo-D-ribose 5-phosphate = D-ribulose 5-phosphate [RHEA:14657]
  Function: Catalyzes the reversible conversion of ribose-5-phosphate to ribulose 5-phosphate.
  Evidence for the pathway: by sequence model

Sub-pathway: D-glyceraldehyde 3-phosphate and beta-D-fructose 6-phosphate from D-ribose 5-phosphate and D-xylulose 5-phosphate (non-oxidative stage)
Step 2 of 3: Transaldolase, gene tal (PMN2A_1851), UniProt Q46GQ7, EC 2.2.1.2
  D-sedoheptulose 7-phosphate + D-glyceraldehyde 3-phosphate = D-erythrose 4-phosphate + beta-D-fructose 6-phosphate [RHEA:17053]
  Location: Cytoplasm
  Function: Transaldolase involved in the non-oxidative phase in the pentose phosphate pathway. Catalyzes the reversible conversion of sedoheptulose-7-phosphate and D-glyceraldehyde 3-phosphate into erythrose-4-phosphate and beta-D-fructose 6-phosphate. Transaldolase is important for the balance of metabolites in the pentose-phosphate pathway.
  Evidence for the pathway: by sequence model
